# exopolysaccharide degradation locus of Bacteroides thetaiotaomicron (PUL0203)

Experimentally studied polysaccharide utilization locus (dbCAN-PUL).
Substrate: exopolysaccharide
Direction: degradation
Organism: Bacteroides thetaiotaomicron
Genome: NC_004663.1, 2173001-2186087
Loci: BT_1759-BT_1765
Evidence: qPCR, thin layer chromatography, substrate binding assay
PMID: 25841008
CAZyme families: GH32,GH32,GH32
Paper: Differential Metabolism of Exopolysaccharides from Probiotic Lactobacilli by the Human Gut Symbiont Bacteroides thetaiotaomicron. 25841008, Appl Environ Microbiol. 2015 Jun 15;81(12):3973-83. doi: 10.1128/AEM.00149-15. Epub 2015 Apr 3.

Probiotic microorganisms are ingested as food or supplements and impart positive health benefits to consumers. Previous studies have indicated that probiotics transiently reside in the gastrointestinal tract and, in addition to modulating commensal species diversity, increase the expression of genes for carbohydrate metabolism in resident commensal bacterial species. In this study, it is demonstrated that the human gut commensal species Bacteroides thetaiotaomicron efficiently metabolizes fructan exopolysaccharide (EPS) synthesized by probiotic Lactobacillus reuteri strain 121 while only partially degrading reuteran and isomalto/malto-polysaccharide (IMMP) alpha-glucan EPS polymers. B. thetaiotaomicron metabolized these EPS molecules via the activation of enzymes and transport systems encoded by dedicated polysaccharide utilization loci specific for beta-fructans and alpha-glucans. Reduced metabolism of reuteran and IMMP alpha-glucan EPS molecules may be due to reduced substrate binding by components of the starch utilization system (sus). This study reveals that microbial EPS substrates activate genes for carbohydrate metabolism in B. thetaiotaomicron and suggests that microbially derived carbohydrates provide a carbohydrate-rich reservoir for B. thetaiotaomicron nutrient acquisition in the gastrointestinal tract.

Genes in order:

BT_RS08915, 1-1833 (-): CAZyme, GH32
BT_RS08920, 1963-3531 (-): CAZyme, GH32
BT_RS08925, 3550-4935 (-)
BT_RS08930, 4962-6674 (-): transporter, TC 8.A.46.1.3
BT_RS08935, 6702-9827 (-): transporter, TC 1.B.14.6.1
BT_RS08940, 10127-10999 (+)
BT_RS08945, 11204-13087 (-): CAZyme, GH32